lolitrem B (cpd33101) in ModelSEED biochemistry

formula C42H55NO7, charge 0, mass 685.899; SMILES CC(C)=CC1OC2C3OC34[C@H](CC[C@]3(C)[C@@]5(C)c6[nH]c7ccc8c(c7c6C[C@@H]5CC[C@@]43O)CC3C(C8=O)C(C)(C)OC3(C)C)O[C@@H]2C(C)(C)O1; InChIKey HGBZMCXKHKZYBF-SAQYREPDSA-N

MetaCyc CPD-17202

Formed in:
- 3 O2 + 3 Reduced flavin + 20,21-diprenylterpendole C <=> 4 H2O + 3 H+ + 3 Flavin + lolitrem B (rxn40510, EC 1.14.14.-)
- O2 + Reduced flavin + lolitrem E <=> 2 H2O + H+ + Flavin + lolitrem B (rxn48133)